Flame Retardants (part 2 of 4)
Mus musculus, Comparative Toxicogenomics Database, MeSH D005411

- [Flame Retardants results in increased abundance of 2,2',4,4'-tetrabromodiphenyl ether] which results in increased expression of CPEB1 mRNA (PMID 38995820)
- [Flame Retardants results in increased abundance of hexabromocyclododecane] which results in increased expression of CPEB1 mRNA (PMID 38995820)
- [Flame Retardants results in increased abundance of 2,2',4,4'-tetrabromodiphenyl ether] which results in decreased expression of CSF1 mRNA (PMID 38995820)
- [Flame Retardants results in increased abundance of hexabromocyclododecane] which results in decreased expression of CSF1 mRNA (PMID 38995820)
- [Flame Retardants results in increased abundance of 2,2',4,4'-tetrabromodiphenyl ether] which results in increased expression of CSTB mRNA (PMID 38995820)
- [Flame Retardants results in increased abundance of hexabromocyclododecane] which results in increased expression of CSTB mRNA (PMID 38995820)
- [Flame Retardants results in increased abundance of 2,2',4,4'-tetrabromodiphenyl ether] which results in increased expression of CTNS mRNA (PMID 38995820)
- [Flame Retardants results in increased abundance of hexabromocyclododecane] which results in increased expression of CTNS mRNA (PMID 38995820)
- [Flame Retardants results in increased abundance of 2,2',4,4'-tetrabromodiphenyl ether] which results in increased expression of CTSB mRNA (PMID 38995820)
- [Flame Retardants results in increased abundance of hexabromocyclododecane] which results in increased expression of CTSB mRNA (PMID 38995820)
- [Flame Retardants results in increased abundance of 2,2',4,4'-tetrabromodiphenyl ether] which results in increased expression of CTSL mRNA (PMID 38995820)
- [Flame Retardants results in increased abundance of hexabromocyclododecane] which results in increased expression of CTSL mRNA (PMID 38995820)
- Flame Retardants results in decreased expression of and results in decreased activity of CYP11A1 protein (PMID 22867812)
- [Flame Retardants results in increased abundance of 2,2',4,4'-tetrabromodiphenyl ether] which results in increased expression of CYP26B1 mRNA (PMID 38995820)
- [Flame Retardants results in increased abundance of hexabromocyclododecane] which results in increased expression of CYP26B1 mRNA (PMID 38995820)
- ESR1 gene mutant form inhibits the reaction [Flame Retardants results in decreased expression of CYP2B10 mRNA] (PMID 29112739)
- ESR1 gene mutant form inhibits the reaction [Flame Retardants results in decreased expression of CYP3A11 mRNA] (PMID 29112739)
- [Flame Retardants results in increased abundance of 2,2',4,4'-tetrabromodiphenyl ether] which results in decreased expression of DBN1 mRNA (PMID 38995820)
- [Flame Retardants results in increased abundance of hexabromocyclododecane] which results in decreased expression of DBN1 mRNA (PMID 38995820)
- [Flame Retardants results in increased abundance of 2,2',4,4'-tetrabromodiphenyl ether] which results in increased expression of DDIT3 mRNA (PMID 38995820)
- [Flame Retardants results in increased abundance of hexabromocyclododecane] which results in increased expression of DDIT3 mRNA (PMID 38995820)
- [Flame Retardants results in increased abundance of 2,2',4,4'-tetrabromodiphenyl ether] which results in increased expression of DENND4A mRNA (PMID 38995820)
- [Flame Retardants results in increased abundance of hexabromocyclododecane] which results in increased expression of DENND4A mRNA (PMID 38995820)
- [Flame Retardants results in increased abundance of 2,2',4,4'-tetrabromodiphenyl ether] which results in decreased expression of DNAJB4 mRNA (PMID 38995820)
- [Flame Retardants results in increased abundance of hexabromocyclododecane] which results in decreased expression of DNAJB4 mRNA (PMID 38995820)
- [Flame Retardants results in increased abundance of 2,2',4,4'-tetrabromodiphenyl ether] which results in increased expression of DNAJB9 mRNA (PMID 38995820)
- [Flame Retardants results in increased abundance of hexabromocyclododecane] which results in increased expression of DNAJB9 mRNA (PMID 38995820)
- [Flame Retardants results in increased abundance of 2,2',4,4'-tetrabromodiphenyl ether] which results in increased expression of DOCK9 mRNA (PMID 38995820)
- [Flame Retardants results in increased abundance of hexabromocyclododecane] which results in increased expression of DOCK9 mRNA (PMID 38995820)
- [Flame Retardants results in increased abundance of 2,2',4,4'-tetrabromodiphenyl ether] which results in increased expression of DUSP4 mRNA (PMID 38995820)
- [Flame Retardants results in increased abundance of hexabromocyclododecane] which results in increased expression of DUSP4 mRNA (PMID 38995820)
- [Flame Retardants results in increased abundance of 2,2',4,4'-tetrabromodiphenyl ether] which results in decreased expression of DYSF mRNA (PMID 38995820)
- [Flame Retardants results in increased abundance of hexabromocyclododecane] which results in decreased expression of DYSF mRNA (PMID 38995820)
- [Flame Retardants results in increased abundance of 2,2',4,4'-tetrabromodiphenyl ether] which results in decreased expression of ECM1 mRNA (PMID 38995820)
- [Flame Retardants results in increased abundance of hexabromocyclododecane] which results in decreased expression of ECM1 mRNA (PMID 38995820)
- [Flame Retardants results in increased abundance of 2,2',4,4'-tetrabromodiphenyl ether] which results in decreased expression of EFEMP1 mRNA (PMID 38995820)
- [Flame Retardants results in increased abundance of hexabromocyclododecane] which results in decreased expression of EFEMP1 mRNA (PMID 38995820)
- [Flame Retardants results in increased abundance of 2,2',4,4'-tetrabromodiphenyl ether] which results in decreased expression of EGR3 mRNA (PMID 38995820)
- [Flame Retardants results in increased abundance of hexabromocyclododecane] which results in decreased expression of EGR3 mRNA (PMID 38995820)
- [Flame Retardants results in increased abundance of 2,2',4,4'-tetrabromodiphenyl ether] which results in decreased expression of EHD2 mRNA (PMID 38995820)
- [Flame Retardants results in increased abundance of hexabromocyclododecane] which results in decreased expression of EHD2 mRNA (PMID 38995820)
- [Flame Retardants results in increased abundance of 2,2',4,4'-tetrabromodiphenyl ether] which results in decreased expression of EHD4 mRNA (PMID 38995820)
- [Flame Retardants results in increased abundance of hexabromocyclododecane] which results in decreased expression of EHD4 mRNA (PMID 38995820)
- [Flame Retardants results in increased abundance of 2,2',4,4'-tetrabromodiphenyl ether] which results in decreased expression of ELK3 mRNA (PMID 38995820)
- [Flame Retardants results in increased abundance of hexabromocyclododecane] which results in decreased expression of ELK3 mRNA (PMID 38995820)
- [Flame Retardants results in increased abundance of 2,2',4,4'-tetrabromodiphenyl ether] which results in decreased expression of EMILIN1 mRNA (PMID 38995820)
- [Flame Retardants results in increased abundance of hexabromocyclododecane] which results in decreased expression of EMILIN1 mRNA (PMID 38995820)
- ESR1 gene mutant form inhibits the reaction [Flame Retardants results in decreased expression of and results in decreased secretion of INS1 protein] (PMID 29112739)
- ESR1 gene mutant form inhibits the reaction [Flame Retardants results in decreased expression of and results in decreased secretion of LEP protein] (PMID 29112739)
- ESR1 gene mutant form inhibits the reaction [Flame Retardants results in decreased expression of NPY mRNA] (PMID 29112739)
- ESR1 gene mutant form inhibits the reaction [Flame Retardants results in increased expression of GHSR mRNA] (PMID 29112739)
- ESR1 gene mutant form inhibits the reaction [Flame Retardants results in increased expression of INSR mRNA] (PMID 29112739)
- ESR1 gene mutant form inhibits the reaction [Flame Retardants results in increased expression of KCNQ2 mRNA] (PMID 29112739)
- ESR1 gene mutant form inhibits the reaction [Flame Retardants results in increased expression of KCNQ5 mRNA] (PMID 29112739)
- ESR1 gene mutant form inhibits the reaction [Flame Retardants results in increased expression of LEPR mRNA] (PMID 29112739)
- ESR1 gene mutant form inhibits the reaction [Flame Retardants results in increased expression of NR0B2 mRNA] (PMID 29112739)
- ESR1 gene mutant form inhibits the reaction [Flame Retardants results in increased expression of PPARG mRNA] (PMID 29112739)
- ESR1 gene mutant form inhibits the reaction [Flame Retardants results in increased expression of SLC51B mRNA] (PMID 29112739)
- ESR1 gene mutant form inhibits the reaction [Flame Retardants results in increased expression of TRPC5 mRNA] (PMID 29112739)
- ESR1 gene mutant form results in decreased susceptibility to Flame Retardants (PMID 29112739)
- [Flame Retardants results in increased abundance of 2,2',4,4'-tetrabromodiphenyl ether] which results in increased expression of EZR mRNA (PMID 38995820)
- [Flame Retardants results in increased abundance of hexabromocyclododecane] which results in increased expression of EZR mRNA (PMID 38995820)
- [Flame Retardants results in increased abundance of 2,2',4,4'-tetrabromodiphenyl ether] which results in decreased expression of FARP1 mRNA (PMID 38995820)
- [Flame Retardants results in increased abundance of hexabromocyclododecane] which results in decreased expression of FARP1 mRNA (PMID 38995820)
- [Flame Retardants results in increased abundance of 2,2',4,4'-tetrabromodiphenyl ether] which results in decreased expression of FBN1 mRNA (PMID 38995820)
- [Flame Retardants results in increased abundance of hexabromocyclododecane] which results in decreased expression of FBN1 mRNA (PMID 38995820)
- [Flame Retardants results in increased abundance of 2,2',4,4'-tetrabromodiphenyl ether] which results in decreased expression of FGF7 mRNA (PMID 38995820)
- [Flame Retardants results in increased abundance of hexabromocyclododecane] which results in decreased expression of FGF7 mRNA (PMID 38995820)
- [Flame Retardants results in increased abundance of 2,2',4,4'-tetrabromodiphenyl ether] which results in increased expression of FGFR1 mRNA (PMID 38995820)
- [Flame Retardants results in increased abundance of hexabromocyclododecane] which results in increased expression of FGFR1 mRNA (PMID 38995820)
- [Flame Retardants results in increased abundance of 2,2',4,4'-tetrabromodiphenyl ether] which results in increased expression of FIRRE mRNA (PMID 38995820)
- [Flame Retardants results in increased abundance of hexabromocyclododecane] which results in increased expression of FIRRE mRNA (PMID 38995820)
- [Flame Retardants results in increased abundance of 2,2',4,4'-tetrabromodiphenyl ether] which results in increased expression of FLCN mRNA (PMID 38995820)
- [Flame Retardants results in increased abundance of hexabromocyclododecane] which results in increased expression of FLCN mRNA (PMID 38995820)
- [Flame Retardants results in increased abundance of 2,2',4,4'-tetrabromodiphenyl ether] which results in increased expression of FNIP1 mRNA (PMID 38995820)
- [Flame Retardants results in increased abundance of hexabromocyclododecane] which results in increased expression of FNIP1 mRNA (PMID 38995820)
- [Flame Retardants results in increased abundance of 2,2',4,4'-tetrabromodiphenyl ether] which results in increased expression of FNIP2 mRNA (PMID 38995820)
- [Flame Retardants results in increased abundance of hexabromocyclododecane] which results in increased expression of FNIP2 mRNA (PMID 38995820)
- [Flame Retardants results in increased abundance of 2,2',4,4'-tetrabromodiphenyl ether] which results in increased expression of FOCAD mRNA (PMID 38995820)
- [Flame Retardants results in increased abundance of hexabromocyclododecane] which results in increased expression of FOCAD mRNA (PMID 38995820)
- [Flame Retardants results in increased abundance of 2,2',4,4'-tetrabromodiphenyl ether] which results in decreased expression of FRMD6 mRNA (PMID 38995820)
- [Flame Retardants results in increased abundance of hexabromocyclododecane] which results in decreased expression of FRMD6 mRNA (PMID 38995820)
- [Flame Retardants results in increased abundance of 2,2',4,4'-tetrabromodiphenyl ether] which results in increased expression of FRRS1 mRNA (PMID 38995820)
- [Flame Retardants results in increased abundance of hexabromocyclododecane] which results in increased expression of FRRS1 mRNA (PMID 38995820)
- [Flame Retardants results in increased abundance of 2,2',4,4'-tetrabromodiphenyl ether] which results in decreased expression of FSTL1 mRNA (PMID 38995820)
- [Flame Retardants results in increased abundance of hexabromocyclododecane] which results in decreased expression of FSTL1 mRNA (PMID 38995820)
- [Flame Retardants results in increased abundance of 2,2',4,4'-tetrabromodiphenyl ether] which results in increased expression of FTH1 mRNA (PMID 38995820)
- [Flame Retardants results in increased abundance of hexabromocyclododecane] which results in increased expression of FTH1 mRNA (PMID 38995820)
- [Flame Retardants results in increased abundance of 2,2',4,4'-tetrabromodiphenyl ether] which results in increased expression of FTL1 mRNA (PMID 38995820)
- [Flame Retardants results in increased abundance of hexabromocyclododecane] which results in increased expression of FTL1 mRNA (PMID 38995820)
- [Flame Retardants results in increased abundance of 2,2',4,4'-tetrabromodiphenyl ether] which results in increased expression of FZD5 mRNA (PMID 38995820)
- [Flame Retardants results in increased abundance of hexabromocyclododecane] which results in increased expression of FZD5 mRNA (PMID 38995820)
- [Flame Retardants results in increased abundance of 2,2',4,4'-tetrabromodiphenyl ether] which results in increased expression of GAA mRNA (PMID 38995820)
- [Flame Retardants results in increased abundance of hexabromocyclododecane] which results in increased expression of GAA mRNA (PMID 38995820)
- [Flame Retardants results in increased abundance of 2,2',4,4'-tetrabromodiphenyl ether] which results in increased expression of GABARAPL1 mRNA (PMID 38995820)
- [Flame Retardants results in increased abundance of hexabromocyclododecane] which results in increased expression of GABARAPL1 mRNA (PMID 38995820)
- [Flame Retardants results in increased abundance of 2,2',4,4'-tetrabromodiphenyl ether] which results in increased expression of GALC mRNA (PMID 38995820)
- [Flame Retardants results in increased abundance of hexabromocyclododecane] which results in increased expression of GALC mRNA (PMID 38995820)
- [Flame Retardants results in increased abundance of 2,2',4,4'-tetrabromodiphenyl ether] which results in increased expression of GASK1B mRNA (PMID 38995820)
- [Flame Retardants results in increased abundance of hexabromocyclododecane] which results in increased expression of GASK1B mRNA (PMID 38995820)
- [Flame Retardants results in increased abundance of 2,2',4,4'-tetrabromodiphenyl ether] which results in increased expression of GBA mRNA (PMID 38995820)
- [Flame Retardants results in increased abundance of hexabromocyclododecane] which results in increased expression of GBA mRNA (PMID 38995820)
- [Flame Retardants results in increased abundance of 2,2',4,4'-tetrabromodiphenyl ether] which results in increased expression of GDNF mRNA (PMID 38995820)
- [Flame Retardants results in increased abundance of hexabromocyclododecane] which results in increased expression of GDNF mRNA (PMID 38995820)
- [Flame Retardants results in increased abundance of 2,2',4,4'-tetrabromodiphenyl ether] which results in increased expression of GDPD1 mRNA (PMID 38995820)
- [Flame Retardants results in increased abundance of hexabromocyclododecane] which results in increased expression of GDPD1 mRNA (PMID 38995820)
- [Flame Retardants results in increased abundance of 2,2',4,4'-tetrabromodiphenyl ether] which results in increased expression of GGA2 mRNA (PMID 38995820)
- [Flame Retardants results in increased abundance of hexabromocyclododecane] which results in increased expression of GGA2 mRNA (PMID 38995820)
- Flame Retardants results in increased expression of and results in increased secretion of GHRL protein (PMID 29112739)
- [Flame Retardants results in increased abundance of 2,2',4,4'-tetrabromodiphenyl ether] which results in increased expression of GLA mRNA (PMID 38995820)
- [Flame Retardants results in increased abundance of hexabromocyclododecane] which results in increased expression of GLA mRNA (PMID 38995820)
- [Flame Retardants results in increased abundance of 2,2',4,4'-tetrabromodiphenyl ether] which results in increased expression of GLMP mRNA (PMID 38995820)
- [Flame Retardants results in increased abundance of hexabromocyclododecane] which results in increased expression of GLMP mRNA (PMID 38995820)
- [Flame Retardants results in increased abundance of 2,2',4,4'-tetrabromodiphenyl ether] which results in increased expression of GNPDA1 mRNA (PMID 38995820)
- [Flame Retardants results in increased abundance of hexabromocyclododecane] which results in increased expression of GNPDA1 mRNA (PMID 38995820)
- [Flame Retardants results in increased abundance of 2,2',4,4'-tetrabromodiphenyl ether] which results in increased expression of GNS mRNA (PMID 38995820)
- [Flame Retardants results in increased abundance of hexabromocyclododecane] which results in increased expression of GNS mRNA (PMID 38995820)
- [Flame Retardants results in increased abundance of 2,2',4,4'-tetrabromodiphenyl ether] which results in increased expression of GOLGA4 mRNA (PMID 38995820)
- [Flame Retardants results in increased abundance of hexabromocyclododecane] which results in increased expression of GOLGA4 mRNA (PMID 38995820)
- [Flame Retardants results in increased abundance of 2,2',4,4'-tetrabromodiphenyl ether] which results in decreased expression of GRAMD4 mRNA (PMID 38995820)
- [Flame Retardants results in increased abundance of hexabromocyclododecane] which results in decreased expression of GRAMD4 mRNA (PMID 38995820)
- [Flame Retardants results in increased abundance of 2,2',4,4'-tetrabromodiphenyl ether] which results in increased expression of GRINA mRNA (PMID 38995820)
- [Flame Retardants results in increased abundance of hexabromocyclododecane] which results in increased expression of GRINA mRNA (PMID 38995820)
- [Flame Retardants results in increased abundance of 2,2',4,4'-tetrabromodiphenyl ether] which results in increased expression of GRN mRNA (PMID 38995820)
- [Flame Retardants results in increased abundance of hexabromocyclododecane] which results in increased expression of GRN mRNA (PMID 38995820)
- [Flame Retardants results in increased abundance of 2,2',4,4'-tetrabromodiphenyl ether] which results in decreased expression of HDAC7 mRNA (PMID 38995820)
- [Flame Retardants results in increased abundance of hexabromocyclododecane] which results in decreased expression of HDAC7 mRNA (PMID 38995820)
- [Flame Retardants results in increased abundance of 2,2',4,4'-tetrabromodiphenyl ether] which results in increased expression of HELQ mRNA (PMID 38995820)
- [Flame Retardants results in increased abundance of hexabromocyclododecane] which results in increased expression of HELQ mRNA (PMID 38995820)
- [Flame Retardants results in increased abundance of 2,2',4,4'-tetrabromodiphenyl ether] which results in increased expression of HEXA mRNA (PMID 38995820)
- [Flame Retardants results in increased abundance of hexabromocyclododecane] which results in increased expression of HEXA mRNA (PMID 38995820)
- [Flame Retardants results in increased abundance of 2,2',4,4'-tetrabromodiphenyl ether] which results in increased expression of HMOX1 mRNA (PMID 38995820)
- [Flame Retardants results in increased abundance of hexabromocyclododecane] which results in increased expression of HMOX1 mRNA (PMID 38995820)
- [Flame Retardants results in increased abundance of 2,2',4,4'-tetrabromodiphenyl ether] which results in increased expression of HS1BP3 mRNA (PMID 38995820)
- [Flame Retardants results in increased abundance of hexabromocyclododecane] which results in increased expression of HS1BP3 mRNA (PMID 38995820)
- [Flame Retardants results in increased abundance of 2,2',4,4'-tetrabromodiphenyl ether] which results in increased expression of HSDL1 mRNA (PMID 38995820)
- [Flame Retardants results in increased abundance of hexabromocyclododecane] which results in increased expression of HSDL1 mRNA (PMID 38995820)
- [Flame Retardants results in increased abundance of 2,2',4,4'-tetrabromodiphenyl ether] which results in decreased expression of IFI202B mRNA (PMID 38995820)
- [Flame Retardants results in increased abundance of hexabromocyclododecane] which results in decreased expression of IFI202B mRNA (PMID 38995820)
- [Flame Retardants results in increased abundance of 2,2',4,4'-tetrabromodiphenyl ether] which results in decreased expression of IFI204 mRNA (PMID 38995820)
- [Flame Retardants results in increased abundance of hexabromocyclododecane] which results in decreased expression of IFI204 mRNA (PMID 38995820)
- [Flame Retardants results in increased abundance of 2,2',4,4'-tetrabromodiphenyl ether] which results in decreased expression of IGF1 mRNA (PMID 38995820)
- [Flame Retardants results in increased abundance of hexabromocyclododecane] which results in decreased expression of IGF1 mRNA (PMID 38995820)
- [Flame Retardants results in increased abundance of 2,2',4,4'-tetrabromodiphenyl ether] which results in decreased expression of IGFBP4 mRNA (PMID 38995820)
- [Flame Retardants results in increased abundance of hexabromocyclododecane] which results in decreased expression of IGFBP4 mRNA (PMID 38995820)
- Flame Retardants results in decreased expression of and results in decreased secretion of INS1 protein (PMID 29112739)
- [Flame Retardants results in increased abundance of 2,2',4,4'-tetrabromodiphenyl ether] which results in decreased expression of ISG15 mRNA (PMID 38995820)
- [Flame Retardants results in increased abundance of hexabromocyclododecane] which results in decreased expression of ISG15 mRNA (PMID 38995820)
- [Flame Retardants results in increased abundance of 2,2',4,4'-tetrabromodiphenyl ether] which results in increased expression of ITGB2 mRNA (PMID 38995820)
- [Flame Retardants results in increased abundance of hexabromocyclododecane] which results in increased expression of ITGB2 mRNA (PMID 38995820)
- [Flame Retardants results in increased abundance of 2,2',4,4'-tetrabromodiphenyl ether] which results in decreased expression of ITGB5 mRNA (PMID 38995820)
- [Flame Retardants results in increased abundance of hexabromocyclododecane] which results in decreased expression of ITGB5 mRNA (PMID 38995820)
- [Flame Retardants results in increased abundance of 2,2',4,4'-tetrabromodiphenyl ether] which results in increased expression of ITPK1 mRNA (PMID 38995820)
- [Flame Retardants results in increased abundance of hexabromocyclododecane] which results in increased expression of ITPK1 mRNA (PMID 38995820)
- [Flame Retardants results in increased abundance of 2,2',4,4'-tetrabromodiphenyl ether] which results in decreased expression of JUNB mRNA (PMID 38995820)
- [Flame Retardants results in increased abundance of hexabromocyclododecane] which results in decreased expression of JUNB mRNA (PMID 38995820)
- [Flame Retardants results in increased abundance of 2,2',4,4'-tetrabromodiphenyl ether] which results in decreased expression of KCNA4 mRNA (PMID 38995820)
- [Flame Retardants results in increased abundance of hexabromocyclododecane] which results in decreased expression of KCNA4 mRNA (PMID 38995820)
- [Flame Retardants results in increased abundance of 2,2',4,4'-tetrabromodiphenyl ether] which results in decreased expression of KDELR2 mRNA (PMID 38995820)
- [Flame Retardants results in increased abundance of hexabromocyclododecane] which results in decreased expression of KDELR2 mRNA (PMID 38995820)
- [Flame Retardants results in increased abundance of 2,2',4,4'-tetrabromodiphenyl ether] which results in increased expression of KIF21A mRNA (PMID 38995820)
- [Flame Retardants results in increased abundance of hexabromocyclododecane] which results in increased expression of KIF21A mRNA (PMID 38995820)
- [Flame Retardants results in increased abundance of 2,2',4,4'-tetrabromodiphenyl ether] which results in increased expression of LAMP1 mRNA (PMID 38995820)
- [Flame Retardants results in increased abundance of hexabromocyclododecane] which results in increased expression of LAMP1 mRNA (PMID 38995820)
- [Flame Retardants results in increased abundance of 2,2',4,4'-tetrabromodiphenyl ether] which results in decreased expression of LBH mRNA (PMID 38995820)
- [Flame Retardants results in increased abundance of hexabromocyclododecane] which results in decreased expression of LBH mRNA (PMID 38995820)
